Niemann-Pick C1-like protein 1 (gene NPC1L1, UniProt Q9UHC9, HMDBP02773, locus 7p13)

Organism: Homo sapiens
Type: enzyme
Location: Cell membrane; Multi-pass membrane protein; Multi-pass membrane protein; Multi-pass membrane protein; Apical cell membrane; Cytoplasmic vesicle membrane
General function: Involved in cholesterol transport
Specific function: Play a major role in cholesterol homeostasis. Is critical for the uptake of cholesterol across the plasma membrane of the intestinal enterocyte. Is the direct molecular target of ezetimibe, a drug that inhibits cholesterol absorbtion. Lack of activity leads to multiple lipid transport defects. The protein may have a function in the transport of multiple lipids and their homeostasis, and may play a critical role in regulating lipid metabolism
Domains: Patched (PF02460)

Associated metabolites:
Ezetimibe (PMID 14976318, 15679830, 15737409, 15928087, 15992510, 11752352)

Gene Ontology:
Component: cell part; integral to membrane; intrinsic to membrane; membrane part; membrane
Function: hedgehog receptor activity; signal transducer activity; receptor activity; transmembrane receptor activity; molecular transducer activity
Process: cholesterol transport; sterol transport; lipid transport; transport; establishment of localization

References:
PMID 12690205, PMID 15604518, PMID 10783261, PMID 14976318, PMID 15671032, PMID 15928087, PMID 15679830